# References for The Outer Membrane Factor (OMF) Family (TC 1.B.17)

Andersen, C., C. Hughes and V. Koronakis (2001). Protein export and drug efflux through bacterial channel-tunnels. Curr. Opin. Cell Biol. 13: 412-416.
Bhat, S., X. Zhu, R.P. Patel, R. Orlando, and L.J. Shimkets. (2011). Identification and localization of Myxococcus xanthus porins and lipoproteins. PLoS One 6: e27475.
Binet, R., S. Létoffé, J.M. Ghigo, P. Delepelaire and C. Wandersman (1997). Protein secretion by Gram-negative bacterial ABC exporters–a review. Gene 192: 7-11.
Bleuel, C., C. Grosse, N. Taudte, J. Scherer, D. Wesenberg, G.J. Krauss, D.H. Nies, and G. Grass. (2005). TolC is involved in enterobactin efflux across the outer membrane of Escherichia coli. J. Bacteriol. 187: 6701-6707.
Cescau, S., L. Debarbieux, and C.J. Wandersman. (2007). Probing the in vivo dynamics of type I protein secretion complex association through sensitivity to detergents. Bacteriol. 189: 1496-1504.
Cosme, A.M., A. Becker, M.R. Santos, L.A. Sharypova, P.M. Santos, and L.M. Moreira. (2008). The outer membrane protein TolC from Sinorhizobium meliloti affects protein secretion, polysaccharide biosynthesis, antimicrobial resistance, and symbiosis. Mol. Plant Microbe Interact. 21: 947-957.
Crosby, J.A. and S.C. Kachlany. (2007). TdeA, a TolC-like protein required for toxin and drug export in Aggregatibacter (Actinobacillus) actinomycetemcomitans. Gene 388: 83-92.
Dinh, T., I.T. Paulsen and M.H. Saier, Jr. (1994). A family of extracytoplasmic proteins that allow transport of large molecules across the outer membranes of Gram-negative bacteria. J. Bacteriol. 176: 3825-3831.
Federici, L., D. Du, F. Walas, H. Matsumura, J. Fernandez-Recio, K.S. McKeegan, M.I. Borges-Walmsley, B.F. Luisi, and A.R. Walmsley. (2005). The crystal structure of the outer membrane protein VceC from the bacterial pathogen Vibrio cholerae at 1.8 Å resolution. J. Biol. Chem. 280: 15307-15314.
Gimmestad M., M. Steigedal, H. Ertesvag, S. Moreno, B.E. Christensen, G. Espin, and S. Valla. (2006). Identification and characterization of an Azotobacter vinelandii Type I secretion system responsible for export of the AlgE-Type Mannuronan C-5-Epimerase. J. of Bacteriol. 188(15):5551-5560.
Guan, H.H., M. Yoshimura, P. Chuankhayan, C.C. Lin, N.C. Chen, M.C. Yang, A. Ismail, H.K. Fun, and C.J. Chen. (2015). Crystal structure of an antigenic outer-membrane protein from Salmonella Typhi suggests a potential antigenic loop and an efflux mechanism. Sci Rep 5: 16441.
Gupta, A., K. Matsui, J.-F. Lo and S. Silver (1999). Molecular basis for resistance to silver cations in Salmonella. Nature Med. 5: 183-188.
Hahn, A., M. Stevanovic, O. Mirus, and E. Schleiff. (2012). The TolC-like protein HgdD of the cyanobacterium Anabaena sp. PCC 7120 is involved in secondary metabolite export and antibiotic resistance. J. Biol. Chem. 287: 41126-41138.
Harley, K.T. and M.H. Saier, Jr. (2000). A novel ubiquitous family of putative efflux transporters. J. Mol. Microbiol. Biotechnol. 2: 195-198.
Hasan, A., W.B. Alonazi, M. Ibrahim, and L. Bin. (2024). Immunoinformatics and Reverse Vaccinology Approach for the Identification of Potential Vaccine Candidates against. Microorganisms 12:.
Hernández-Mendoza, A., N. Nava, O. Santana, C. Abreu-Goodger, A. Tovar, and C. Quinto. (2007). Diminished redundancy of outer membrane factor proteins in rhizobiales: a nodT homolog is essential for free-living Rhizobium etli. J. Mol. Microbiol. Biotechnol. 13: 22-34.
Husain, F., M. Humbard, and R. Misra. (2004). Interaction between the TolC and AcrA proteins of a multidrug efflux system of Escherichia coli. J. Bacteriol. 186: 8533-8536.
Iyer, R., S.H. Moussa, R. Tommasi, and A.A. Miller. (2019). Role of the Klebsiella pneumoniae TolC porin in antibiotic efflux. Res. Microbiol. 170: 112-116.
Kantarcioglu, I., I.K. Gaszek, T.F. Guclu, M.S. Yildiz, A.R. Atilgan, E. Toprak, and C. Atilgan. (2024). Structural shifts in TolC facilitate Efflux-Mediated β-lactam resistance. Commun Biol 7: 1051.
Kopping, E.J., P.T. Benziger, and D.G. Thanassi. (2024). TolC and EmrA1 contribute to multidrug resistance and modulation of host cell death. J. Bacteriol. 206: e0024624.
Koronakis, V., A. Sharff, E. Koronakis, B. Luisi, and C. Hughes. (2000). Crystal structure of the bacterial membrane protein TolC central to multidrug efflux and protein export. Nature 405: 914-919.
Koronakis, V., C. Andersen and C. Hughes (2001). Channel-tunnels. Curr. Opin. Struct. Biol. 11: 403-407.
Koronakis, V., J. Li, E. Koronakis and K. Stauffer (1997). Structure of TolC, the outer membrane component of the bacterial type I efflux system, derived from two-dimensional crystals. Mol. Microbiol. 23: 617-626.
Lei HT., Bolla JR., Bishop NR., Su CC. and Yu EW. (2014). Crystal structures of CusC review conformational changes accompanying folding and transmembrane channel formation. J Mol Biol. 426(2):403-11.
Létoffé, S., P. Delepelaire and C. Wandersman (1996). Protein secretion in Gram-negative bacteria: assembly of the three components of ABC protein-mediated exporters is ordered and promoted by substrate binding. EMBO J. 15: 5804-5811.
Li, X.Z. and K. Poole (2001). Mutational analysis of the OprM outer membrane component of the MexA-MexB-OprM multidrug efflux system of Pseudomonas aeruginosa. J. Bacteriol. 183: 12-27.
Masi, M., P. Vuong, M. Humbard, K. Malone, and R. Misra. (2007). Initial steps of colicin E1 import across the outer membrane of Escherichia coli. J. Bacteriol. 189: 2667-2676.
Munson, G.P., D.L. Lam, F.W. Outten and T.V. O'Halloran (2000). Identification of a copper-responsive two-component system on the chromosome of Escherichia coli K-12. J. Bacteriol. 182: 5864-5871.
Paulsen, I.T., J.H. Park, P.S. Choi and M.H. Saier, Jr. (1997). A family of Gram-negative bacterial outer membrane factors that function in the export of proteins, carbohydrates, drugs and heavy metals from Gram-negative bacteria. FEMS Microbiol. Lett. 156: 1-8.
Paulsen, I.T., M.H. Brown and R.A. Skurray (1996). Proton-dependent multidrug efflux systems. Microbiol. Revs. 60: 575-608.
Pei, X.Y., P. Hinchliffe, M.F. Symmons, E. Koronakis, R. Benz, C. Hughes, and V. Koronakis. (2011). Structures of sequential open states in a symmetrical opening transition of the TolC exit duct. Proc. Natl. Acad. Sci. USA 108: 2112-2117.
Polleichtner, G., C. Anderson. (2006). The channel-tunnel HI1462 of Haemophilus influenzae reveals differences to Escherichia coli TolC. Microbiology 152: 1639-1647.
Sulavik, M.C., C. Houseweart, C. Cramer, N. Jiwani, N. Murgolo, J. Greene, B. DiDomenico, K.J. Shaw, G.H. Miller, R. Hare, and G. Shimer. (2001). Antibiotic susceptibility profiles of Escherichia coli strains lacking multidrug efflux pump genes. Antimicrob. Agents Chemother. 45: 1126-1136.
Tseng, T.-T., K.S. Gratwick, J. Kollman, D. Park, D.H. Nies, A. Goffeau and M.H. Saier, Jr. (1999). The RND permease superfamily: an ancient, ubiquitous and diverse familly that includes human disease and development proteins. J. Mol. Microbiol. Biotechnol. 1: 107-125.
Wang, S.C., P. Davejan, K.J. Hendargo, I. Javadi-Razaz, A. Chou, D.C. Yee, F. Ghazi, K.J.K. Lam, A.M. Conn, A. Madrigal, A. Medrano-Soto, and M.H. Saier, Jr. (2020). Expansion of the Major Facilitator Superfamily (MFS) to include novel transporters as well as transmembrane-acting enzymes. Biochim. Biophys. Acta. Biomembr 1862: 183277.
Wong, K.K., F.S. Brinkman, R.S. Benz and R.E. Hancock (2001). Evaluation of a structural model of Pseudomonas aeruginosa outer membrane protein OprM, an efflux component involved in intrinsic antibiotic resistance. J. Bacteriol. 183: 367-374.